One subsystem of Published model mus_musculus, a genome-scale metabolic model of an organism that the file does not name: 9 reactions.
The model file names no subsystems; reactions are grouped by the subsystem or pathway that their identifiers have in BiGG, VMH, KEGG or MetaCyc, so a group may be only a fragment of its pathway.

1. rxn04714
   Naphthyl-2-methyl-succinyl-CoA_mt [mitochondria] => 2 H+_mt [cytosol] + Naphthyl-2-methylene-succinyl-CoA_mt [mitochondria]

2. rxn04716
   Naphthyl-2-hydroxymethyl-succinyl CoA => 2 H+ + Naphthyl-2-oxomethyl-succinyl-CoA  (cytosol)

3. rxn04717
   Naphthyl-2-oxomethyl-succinyl-CoA => Succinyl-CoA + 2-Naphthoyl-CoA  (cytosol)

4. rxn07671
   H2O + 2-Naphthoyl-CoA => 2-Naphthoic acid  (cytosol)

5. alcohol:NAD+ oxidoreductase
   1-Hydroxymethylnaphthalene => NADH + H+ + 1-Naphthaldehyde  (cytosol)

6. rxn04729
   cis-1,2-Dihydroxy-1,2-dihydro-8-carboxynaphthalene => 1,2-Dihydroxy-8-carboxynaphthalene  (cytosol)

7. alcohol:NAD+ oxidoreductase
   (2-Naphthyl)methanol => NADH + H+ + 2-Naphthaldehyde  (cytosol)

8. rxn04717
   CoA_mt + Naphthyl-2-oxomethyl-succinyl-CoA_mt => Succinyl-CoA_mt + 2-Naphthoyl-CoA_mt  (mitochondria)

9. rxn07671
   H2O_mt [cytosol] + 2-Naphthoyl-CoA_mt [mitochondria] => CoA_mt [mitochondria] + 2-Naphthoic acid_mt [mitochondria]

Subsystem: Naphthalene degradation